UREA CYCLE in Streptomyces coelicolor A3(2)
Subsystem of Sco-GEM, a genome-scale metabolic model of Streptomyces coelicolor A3(2). It holds 2 reactions and 4 genes.
The model file names no subsystems; reactions are grouped by the subsystem or pathway that their identifiers have in BiGG, VMH, KEGG or MetaCyc, so a group may be only a fragment of its pathway.

1. 4-aminobutanal dehydratase, EC 2.6.1.82
   4-Aminobutanal <=> 1-pyrroline + H2O  (cytoplasm)

2. urease, EC 3.5.1.5
   H2O + 2 H+ + Urea => CO2 + 2 Ammonium  (cytoplasm)
   Genes: (ureC [SCO1234] and ureB [SCO1235] and ureA [SCO1236]) or (ureAB [SCO5525] and ureC [SCO5526])

Genes: ureC, ureB, ureA, ureAB